Modulating oxidative stress: a reliable strategy for coping with community-acquired pneumonia in older adults
Modulating oxidative stress: a reliable strategy for coping with community-acquired pneumonia in older adults. Weixu Mao, et al. Front Med (Lausanne). 2025;12(NA). PMC11979195, F2

The antioxidant stress response mediated by the Nrf2/Keap1 signaling pathway

Text mining of the figure suggests these Homo sapiens genes: KEAP1, MAF, CAT
